Pathway: NAD(+) biosynthesis
Organism: Mycobacterium sp. (strain JLS)

Class: Cofactor biosynthesis

Sub-pathway: deamido-NAD(+) from nicotinate D-ribonucleotide
Step 1 of 1: Probable nicotinate-nucleotide adenylyltransferase, gene nadD (Mjls_3535), UniProt A3Q2D5, EC 2.7.7.18
  nicotinate beta-D-ribonucleotide + ATP + H(+) = deamido-NAD(+) + diphosphate [RHEA:22860]
  Function: Catalyzes the reversible adenylation of nicotinate mononucleotide (NaMN) to nicotinic acid adenine dinucleotide (NaAD).
  Evidence for the pathway: by sequence model

Sub-pathway: quinolinate from iminoaspartate
Step 1 of 1: Quinolinate synthase, gene nadA (Mjls_3085), UniProt A3Q137, EC 2.5.1.72
  iminosuccinate + dihydroxyacetone phosphate => quinolinate + phosphate + 2 H2O + H(+) [RHEA:25888]
  Cofactors: [4Fe-4S] cluster
  Location: Cytoplasm
  Evidence for the pathway: by sequence model
